MNXR100774: Isoamyl acetate exchange

Reaction: 3-methylbutyl acetate [side 1] = 3-methylbutyl acetate [side 2]
Mass and charge balanced. Transport between compartments.
Compounds:
- 3-methylbutyl acetate (MNXM7451; chebi:31725), C7H14O2, charge 0, SMILES CC(=O)OCCC(C)C

The same reaction in each source database:
- BiGG EX_iamac_e (Isoamyl acetate exchange): Isoamyl acetate C7H14O2 [model boundary] = Isoamyl acetate C7H14O2 [extracellular]
- BiGG IAMACt (Isoamyl acetate transport extracellular): Isoamyl acetate C7H14O2 [extracellular] = Isoamyl acetate C7H14O2 [cytosol]
- ModelSEED rxn13315 (Isoamyl acetate transport (extracellular); IAMACt; Isoamyl acetate transport): Isoamyl acetate [inside] = Isoamyl acetate [outside]
